Automatic matches of the figure's words to Homo sapiens gene names (unchecked): DAAM1, CDC42, NLK, BCL9, CTNNB1

Caption: Non-canonical Wnt pathways. Wnt/PCP pathway; the Wnt/PCP pathway is characterized by asymmetric distribution of FZD receptors resulting in cell polarity and the activation of RhoA/Rock GTPases and JNK through Dsh and DAAM1. Wnt/Ca2+pathway; activation of the Wnt-calcium pathway by interaction of Wnts with Frizzled receptors increases the intracellular Ca2+ level which subsequently activates calcineurin, CAMKII and PKC.
Paper: Wnt Signalling in Implantation, Decidualisation and Placental Differentiation – Review. S. Sonderegger, et al. Placenta. ;31(10):839-847. PMC2963059, F2
Pathway figure: Non-canonical Wnt pathways
